# Aldo-keto reductase family 1 member C1 (gene AKR1C1, UniProt Q04828, HMDBP00386, locus 10p15-p14); also called 20-alpha-HSD, 20-alpha-hydroxysteroid dehydrogenase, Chlordecone reductase homolog HAKRC, DD1/DD2, Dihydrodiol dehydrogenase 1/2, HBAB, High-affinity hepatic bile acid-binding protein, Indanol dehydrogenase, Trans-1,2-dihydrobenzene-1,2-diol dehydrogenase

Organism: Homo sapiens
EC: 1.1.1.-, 1.1.1.112, 1.1.1.209, 1.1.1.210, 1.1.1.357, 1.1.1.51, 1.1.1.53, 1.1.1.62, 1.3.1.20, 1.1.1.149, 1.1.1.270
Location: Cytoplasm
General function: Involved in oxidoreductase activity
Specific function: Converts progesterone to its inactive form, 20-alpha-dihydroxyprogesterone (20-alpha-OHP). In the liver and intestine, may have a role in the transport of bile. May have a role in monitoring the intrahepatic bile acid concentration. Has a low bile-binding ability. May play a role in myelin formation.
Domains: Aldo_ket_red (PF00248)

## Reactions
Indan-1-ol + NAD(P)(+) = Indanone + NAD(P)H (experimental data)
reaction R08955 (experimental data)
reaction R08957 (experimental data)
reaction R08960 (experimental data)

## Pathways
Metabolism of xenobiotics by cytochrome P450 (map00980); Steroid hormone biosynthesis (map00140)

## Associated metabolites
NAD; NADP; NADPH; trans-1,2-Dihydrobenzene-1,2-diol; Pyrocatechol; Androsterone; Androstanedione; NADH; Lithocholic acid; Chenodeoxycholic acid; Ibuprofen; Ursodeoxycholic acid; 17alpha,20alpha-Dihydroxypregn-4-en-3-one; 20alpha-Dihydroprogesterone; Salicylic acid (PMID 18045204); Aspirin (PMID 18045204); 17-Hydroxyprogesterone; Indan-1-ol; Indanone; 5alpha-Dihydrodeoxycorticosterone; Hydrogen Ion; Tetrahydrodeoxycorticosterone; 5a-Pregnane-3,20-dione; Allopregnanolone; 5alpha-Pregnan-20alpha-ol-3-one; 5alpha-Pregnane-3alpha,20alpha-diol

## Gene Ontology
Biological process: intestinal cholesterol absorption; daunorubicin metabolic process; doxorubicin metabolic process; bile acid and bile salt transport; cholesterol homeostasis; xenobiotic metabolic process; bile acid metabolic process; cellular response to jasmonic acid stimulus; progesterone metabolic process; protein homooligomerization; retinal metabolic process; response to organophosphorus
Cellular component: cytosol
Function: catalytic activity; oxidoreductase activity
Molecular function: indanol dehydrogenase activity; trans-1,2-dihydrobenzene-1,2-diol dehydrogenase activity; 17-alpha,20-alpha-dihydroxypregn-4-en-3-one dehydrogenase activity; androsterone dehydrogenase (B-specific) activity; bile acid binding; ketosteroid monooxygenase activity; oxidoreductase activity, acting on NADH or NADPH, quinone or similar compound as acceptor; phenanthrene 9,10-monooxygenase activity; alditol:NADP+ 1-oxidoreductase activity
Process: metabolic process; oxidation reduction

## References
PMID 15489334, PMID 15164054, PMID 8274401, PMID 7626489, PMID 10672042, PMID 8172617, PMID 8486699, PMID 8132567, PMID 7515059, PMID 11013348, PMID 8573067, PMID 12899831